Curated chemical-gene interactions, Comparative Toxicogenomics Database
Organism: Oryctolagus cuniculus

Interactions in context:
- the compound inhibits the reaction [[(3R)-((2,3-dihydro-5-methyl-3-((4-morpholinyl)methyl)pyrrolo-(1,2,3-de)-1,4-benzoxazin-6-yl)(1-naphthalenyl))methanone binds to and results in increased activity of CNR1 protein] which results in decreased abundance of Epinephrine] (PMID 11704653)

Compound: Rimonabant (MeSH D000077285)
